Reaction catalysed:
- cysteamine + O2 = hypotaurine + H(+)
Rhea reactions: cysteamine + O2 = hypotaurine + H(+) (RHEA:14409)
Cofactors recorded on its proteins: Fe cation (3)

Swiss-Prot proteins (3 in 3 organisms):
- Dictyostelium discoideum (Social amoeba): ado-1 (Q556I2)
- Homo sapiens (Human): ADO (Q96SZ5)
- Mus musculus (Mouse): Ado (Q6PDY2)

This is EC 1.13.11.19, cysteamine dioxygenase.
Other names: cysteamine oxygenase; persulfurase
Class: Oxidoreductases (EC 1.-.-.-) > Acting on single donors with incorporation of molecular oxygen (oxygenases). The oxygen incorporated need not be derived from O2 (EC 1.13.-.-) > With incorporation of two atoms of oxygen (EC 1.13.11.-)
Comments:
- Involved in the biosynthesis of taurine.
- 3-Aminopropanethiol (homocysteamine) and 2-sulfanylethan-1-ol (2-mercaptoethanol) can also act as substrates, but glutathione, cysteine, and cysteine ethyl- and methyl esters are not good substrates.
